MNXR132027: reaction in the MetaNetX namespace

Reaction: pool = Apaf-1-Caspase-9 cleaved-XIAP complex
Not balanced or not checked.
Compounds:
- pool (MNXM162314; sabiorkM:26534)
- Apaf-1-Caspase-9 cleaved-XIAP complex (MNXM163750; sabiorkM:28798)

The same reaction in each source database:
- SABIO-RK 13412: Apaf-1-Caspase-9 cleaved-XIAP complex = pool
